Automatic matches of the figure's words to Homo sapiens gene names (unchecked): SHH, HHIP, SMO, BOC

Caption: Shh and Wnts guide commissural axons in the vertebrate spinal cord. (A) Pre-crossing commissural axons (blue) are attracted ventrally toward the midline by an increasing gradient of Shh produced in the floorplate (green). The attractive effect of Shh is mediated by Smoothened (Smo) and Brother of CDO (Boc) in a transcription-independent manner. Instead, the activation of Src family kinases (SFK) induces cytoskeletal rearrangements in the growth cone. (B) The response of commissural axons to Shh switches from attraction to repulsion when axons reach the midline. Post-crossing commissural axons are pushed anteriorly by a posteriorhigh to anteriorlow gradient of Shh (red). The repellent activity of Shh is mediated by Hedgehog-interacting protein (Hhip), a receptor that is transiently upregulated on commissural axons at the time of their turning into the longitudinal axis. An additional signaling co-receptor may also be involved. (C) An anteriorhigh to posteriorlow gradient of Wnt activity works in parallel to Shh repulsion to attract post-crossing commissural axons anteriorly. Depending on the species, Wnt4, Wnt5a, and Wnt7a are attractants for post-crossing commissural axons via non-canonical pathways. In mouse, Fz3, in response to Wnt4/Wnt7b, activates a complex containing an atypical protein kinase C (aPKCζ). In response to Wnt5a, the PCP pathway is activated. See text for more details. (D) In chick, Shh was shown to shape Wnt activity indirectly. Wnt5a and Wnt7a are expressed uniformly along the longitudinal axis. In addition to its direct effect on post-crossing commissural axons, Shh induces the expression of the Wnt antagonist Sfrp1 in a posteriorhigh to anteriorlow gradient in the floorplate. The antagonistic activity of Sfrp in turn regulates the activity of Wnts in the floorplate, such that an attractive “activity gradient” of Wnt is formed. Thus, Shh (red) and Wnt (green) gradients collaborate to guide post-crossing commissural axons anteriorly.
Paper: Sonic hedgehog and Wnt: antagonists in morphogenesis but collaborators in axon guidance. Evelyn C. Avilés, et al. Front Cell Neurosci. 2013;7:86. PMC3677135, Figure 2
Pathway figure: Shh and Wnts guide commissural axons in the vertebrate spinal cord
